SLC30A1
Organism: Homo sapiens

Complexes listed under this subunit:
- ZNT1-ZNT2 proton-coupled zinc antiporter complex: SLC30A2, SLC30A1 [ComplexPortal; PMID 33485965, 14755292, 26728129]
- ZNT1-ZNT3 proton-coupled zinc antiporter complex: SLC30A3, SLC30A1 [ComplexPortal; PMID 33485965, 14755292, 21548772, 19521526]
- ZNT1-ZNT4 proton-coupled zinc antiporter complex: SLC30A4, SLC30A1 [ComplexPortal; PMID 33485965, 31471319, 14755292, 25657003]
- ZNT1 proton-coupled zinc antiporter homodimer: SLC30A1 x2 [ComplexPortal, PDB; PMID 33485965, 31471319, 14755292; PDB:8j2g, PDB:8xma, PDB:8xmf, PDB:8zsb, PDB:8xm6, PDB:8zsz, PDB:8zb0, PDB:8xmj]